Exosome biogenesis: machinery, regulation, and therapeutic implications in cancer
Exosome biogenesis: machinery, regulation, and therapeutic implications in cancer. Qing-Fang Han, et al. Mol Cancer. 2022;21:207. PMC9623991, F2

Multiple mechanisms regulate the formation of ILVs. MVBs are characterized by containing intralumenal vesicles which can be controlled by multiple mechanisms. Generally, they can be divided into two categories which are ESCRT-dependent pathway and ESCRT-independent pathway. For the classical ESCRT-dependent pathways, ESCRT-0, -I, -II, -III subcomplexes and ATPase VPS4 cooperate in a stepwise manner to mediate the ILV formation (1). For the non-canonical ESCRT-dependent pathways, HD-PTP (2) or Alix (3) can both recognize specific cargos and recruit ESCRT-III and VPS4 to limiting membrane of MVBs, during which other ESCRT subcomplexes are not indispensable. In addition, several other proteins or pathways especially components of lipid rafts paly crucial roles in ESCRT-independent ILV formation. For example, CD63 could promote ILV formation by both ESCRT and ceramide-independent mechanism; nSMase2-ceramide pathway could drive ILV formation and MVB sorting of cargos such as PE-conjugated LC3 and its binding partners in an ESCRT-independent mechanism. Moreover, caveolin-1 or flotillins could drive lipid raft dependent ILV formation, during which process nSMase-ceramide pathway is required in some cell lines. Specially, F-actin formation on the limiting membrane of MVBs that was regulated by S1P signaling promotes ILV sorting of cargos, though the precise role of F-actin formation during the generation of ILVs is still elusive

Automatic matches of the figure's words to Homo sapiens gene names (unchecked): HNRNPK, SAFB, FLOT1, FLOT2, F2, LPL, ARF6, PLD2, RAB31, SRC, TNC, EGFR, PLEKHG2, SPHK2, CDC42, RAC1
Automatic matches of the figure's words to Mus musculus gene names (unchecked): Hnrnpk, Safb, Flot1, Flot2, F2, Lpl, Arf6, Pld2, Rab31, Src, Tnc, Egfr, Plekhg2, Sphk2, Cdc42, Rac1
